Reaction: 1,2-Diacyl-sn-glycerol(14:0/20:5(5Z,8Z,11Z,14Z,17Z)) + Phosphatidylethanolamine(22:6(4Z,7Z,10Z,13Z,16Z,19Z)/20:5(5Z,8Z,11Z,14Z,17Z)) = 1-22:6(4Z,7Z,10Z,13Z,16Z,19Z)-2-lysophosphatidylethanolamine + Triacylglycerol (14:0/20:5(5Z,8Z,11Z,14Z,17Z)/20:5(5Z,8Z,11Z,14Z,17Z))
Not balanced or not checked.
Compounds:
- 1,2-Diacyl-sn-glycerol(14:0/20:5(5Z,8Z,11Z,14Z,17Z)) (MNXM1091508; biggM:12dgr140205n3)
- Phosphatidylethanolamine(22:6(4Z,7Z,10Z,13Z,16Z,19Z)/20:5(5Z,8Z,11Z,14Z,17Z)) (MNXM1093920; biggM:pe226n3205n3)
- 1-22:6(4Z,7Z,10Z,13Z,16Z,19Z)-2-lysophosphatidylethanolamine (MNXM1091658; biggM:1agpe226)
- Triacylglycerol (14:0/20:5(5Z,8Z,11Z,14Z,17Z)/20:5(5Z,8Z,11Z,14Z,17Z)) (MNXM1094169; biggM:tag140205n3205n3)

The same reaction in each source database:
- BiGG: 1-22:6(4Z,7Z,10Z,13Z,16Z,19Z)-2-lysophosphatidylethanolamine + Triacylglycerol (14:0/20:5(5Z,8Z,11Z,14Z,17Z)/20:5(5Z,8Z,11Z,14Z,17Z)) = 1,2-Diacyl-sn-glycerol(14:0/20:5(5Z,8Z,11Z,14Z,17Z)) + Phosphatidylethanolamine(22:6(4Z,7Z,10Z,13Z,16Z,19Z)/20:5(5Z,8Z,11Z,14Z,17Z))

Names: Phospholipid: diacylglycerol acyltransferase (14:0/20:5(5Z,8Z,11Z,14Z,17Z)/20:5(5Z,8Z,11Z,14Z,17Z))

Source identifiers: BiGG PLDAGAT_MYRS_EPA_EPA_PE_15_c
MetaNetX MNXR161641
